yacL
Escherichia coli K-12 MG1655, RegulonDB 14.5

Location: 134388-134750, forward strand
Promoter sequences: the transcription start is the capital letter

Genes in order:
1. yacL (b0119): PF06062 family protein YacL

Transcription units:
- yacL, from promoter yacLp, start -49 from yacL, sequence ttatttctaaaccatcgccgttccgctgtttttctccggtaaggctgcgataattacatcAatggcgcaatgcgatttcgg; repressed by CyaR. Weak evidence.
